# NAA38
Organism: Homo sapiens
Identifier: Q9BRA0
Protein name: N-alpha-acetyltransferase 38, NatC auxiliary subunit

Regulation collected from pathway and interaction resources:
MYC (Myc proto-oncogene protein) activates NAA38 [SPIKE; PMID 17093053]
FOXP3 (Forkhead box protein P3) regulates transcription of NAA38 [HTRIdb; PMID 20554955]
Binding partners, no direction known: DBF4 [HPRD, SPIKE; PMID 15231747, 17145710]; DCP1A [HPRD, SPIKE; PMID 15231747, 17145710]; EXOSC10 [HPRD, SPIKE; PMID 15231747, 17145710]; IFNLR1 [HPRD, SPIKE; PMID 15231747, 17145710]; IGHMBP2 [HPRD, SPIKE; PMID 15231747, 17145710]; ITSN2 [HPRD, SPIKE; PMID 15231747, 17145710]; LSM2 [HPRD, SPIKE; PMID 11920408, 14667819, 15231747, 17145710]; LSM3 [HPRD, SPIKE; PMID 11920408, 17145710]; LSM6 [HPRD, SPIKE; PMID 11920408, 17145710]; LSM7 [HPRD, SPIKE; PMID 11920408, 17145710]; MINDY1 [HPRD, SPIKE; PMID 15231747, 17145710]; MTHFR [HPRD, SPIKE; PMID 15231747, 17145710]; PDCD2 [HPRD, SPIKE; PMID 15231747, 17145710]; PGD [HPRD, SPIKE; PMID 15231747, 17145710]; RPL24 [HPRD, SPIKE; PMID 15231747, 17145710]; SEPTIN5 [HPRD, SPIKE; PMID 15231747, 17145710]; SNRPD1 [HPRD, SPIKE; PMID 15231747, 17145710]; TALDO1 [HPRD, SPIKE; PMID 15231747, 17145710]; THUMPD3 [HPRD, SPIKE; PMID 15231747, 17145710]; UPF1 [HPRD, SPIKE; PMID 15231747, 17145710]

Intercellular roles and location: intracellular